Enzyme: TPK1
Species: Saccharomyces cerevisiae
Database: iPTMnet
Note: the organism is that of the substrates

Substrates (phosphorylation sites) (31):
- MAF1 (RNA polymerase III-inhibiting protein MAF1): S101 (PhosphoGRID); S177 (PhosphoGRID); S178 (PhosphoGRID); S209 (PhosphoGRID); S210 (PhosphoGRID); S90 (PhosphoGRID); PMID 17005718, 19299514, 17287358, 19684113, 19779198, 21177495, 17330950, 20702584, 18407956
- HXK2 (hexokinase 2): S15 (PhosphoGRID); PMID 10428955, 11170432, 11875433, 15665377, 19684113, 19779198, 21126336, 21177495, 8286332, 9566913, 9718324
- ADR1 (DNA-binding transcription factor ADR1): S230 (PhosphoGRID); PMID 1549108, 17330950, 18407956, 1917932, 19398770, 19779198, 20139423
- CIN5 (Cin5p): S196 (PhosphoGRID); PMID 18407956, 19774548, 19779198, 20702584
- CRZ1 (DNA-binding transcription factor CRZ1): S409 (PhosphoGRID); S410 (PhosphoGRID); S423 (PhosphoGRID); S427 (PhosphoGRID); S429 (PhosphoGRID); PMID 15470242, 17563356, 19779198, 17287358, 21177495
- ATG1 (serine/threonine protein kinase ATG1): S508 (PhosphoGRID); S515 (PhosphoGRID); PMID 16172400, 18407956, 20953146, 17330950, 19684113, 19779198, 20489023, 21460632
- URA2 (bifunctional carbamoylphosphate synthetase/aspartate transcarbamylase): S1857 (PhosphoGRID); PMID 15665377, 17287358, 17330950, 18407956, 1977585, 19779198
- ATG13 (serine/threonine protein kinase regulatory subunit ATG13): S344 (PhosphoGRID); S346 (PhosphoGRID); S581 (PhosphoGRID); PMID 19779198, 19805182, 19684113, 20702584
- RGT1 (Rgt1p): S146 (PhosphoGRID); S202 (PhosphoGRID); S283 (PhosphoGRID); S284 (PhosphoGRID); S96 (PhosphoGRID); PMID 16844691, 15665377, 17330950, 18407956, 19779198, 20702584
- FBP1 (fructose 1,6-bisphosphate 1-phosphatase): S12 (PhosphoGRID); PMID 19779198, 2834362, 3005313, 3038868, 9737955
- NTH1 (alpha,alpha-trehalase NTH1): S20 (PhosphoGRID); S83 (PhosphoGRID); PMID 10527941, 15665377, 17330950, 17563356, 18407956, 19779198, 20639203, 11875433, 17287358, 19684113, 20702584, 21177495
- YCF1 (ATP-binding cassette glutathione S-conjugate transporter YCF1): S908 (PhosphoGRID); PMID 15556603, 17330950, 17563356, 18407956, 19684113, 19779198, 20702584, 21126336, 7521334
- CDC20 (ubiquitin-protein transferase activating protein CDC20): S52 (PhosphoGRID); S88 (PhosphoGRID); PMID 14743219
- SED5 (t-SNARE syntaxin): S317 (PhosphoGRID); PMID 16093353
- SSN2 (Ssn2p): S1236 (PhosphoGRID); S608 (PhosphoGRID); PMID 15225552, 16751660, 19779198, 21078689
- CDC19 (pyruvate kinase CDC19): S22 (PhosphoGRID); PMID 15665377, 16426231, 17330950, 17563356, 18407956, 19779198, 20639203, 20702584
- DPM1 (dolichyl-phosphate beta-D-mannosyltransferase): S141 (PhosphoGRID); PMID 15548536
- PDE1 (3',5'-cyclic-nucleotide phosphodiesterase PDE1): S252 (PhosphoGRID); PMID 9880329
- URA7 (CTP synthase URA7): S424 (PhosphoGRID); PMID 10393561, 12709422
- SSO1 (syntaxin): S79 (PhosphoGRID); PMID 11157748, 12006655, 12925750, 20948969
- CDC25 (Ras family guanine nucleotide exchange factor CDC25): S135 (PhosphoGRID); S142 (PhosphoGRID); S151 (PhosphoGRID); S174 (PhosphoGRID); S77 (PhosphoGRID); S825 (PhosphoGRID); S826 (PhosphoGRID); PMID 10529198, 17330950, 17563356, 18407956, 19779198, 20489023
- PFK26 (6-phosphofructo-2-kinase): S652 (PhosphoGRID); T157 (PhosphoGRID); PMID 17563356, 18407956, 19779198, 12755632, 17287358, 17330950
- YAK1 (serine/threonine protein kinase YAK1): S127 (PhosphoGRID); S128 (PhosphoGRID); S295 (PhosphoGRID); PMID 11875433, 17330950, 18407956, 19684113, 19779198, 21177495, 21255108, 20489023, 17287358
- SKO1 (Sko1p): S380 (PhosphoGRID); S393 (PhosphoGRID); S399 (PhosphoGRID); PMID 11230135, 18407956, 19779198
- GPH1 (glycogen phosphorylase): T27 (PhosphoGRID); T31 (PhosphoGRID); T9 (PhosphoGRID); PMID 7592925, 15665377, 17330950, 17563356, 18407956, 19779198, 20702584, 21126336, 21177495, 3537803, 7634071
- CHO1 (CDP-diacylglycerol-serine O-phosphatidyltransferase): S46 (PhosphoGRID); S47 (PhosphoGRID); PMID 17330950, 17563356, 18407956, 19684113, 19779198, 20145252, 20702584, 21126336, 21177495, 15665377
- TPK1 (cAMP-dependent protein kinase catalytic subunit TPK1): S179 (RLIMS-P); PMID 24947305
- CKI1 (bifunctional choline kinase/ethanolamine kinase CKI1): S30 (PhosphoGRID); S85 (PhosphoGRID); PMID 12105205, 15919656, 21078689, 15665377, 17563356, 19779198
- OPI1 (transcriptional regulator OPI1): S251 (PhosphoGRID); S31 (PhosphoGRID); PMID 12668681
- RIM15 (protein kinase RIM15): S1094 (PhosphoGRID); S1416 (PhosphoGRID); S1463 (PhosphoGRID); S1621 (PhosphoGRID); S709 (PhosphoGRID); PMID 9744870, 16751660, 17330950, 18407956, 19779198, 21078689
- PYK2 (pyruvate kinase PYK2): S24 (PhosphoGRID); PMID 20639203
